Endocannabinoids
organism not stated, Comparative Toxicogenomics Database, MeSH D063388

Endocannabinoids results in increased activity of protein:
- TNF (PMID 20626112)
